A molecular map in Homo sapiens.

Reactions and influences:
1. lipolysis [Lipid Droplet] and Microautophagy [Lysosome] inhibits lipid droplet biogenesis [Lipid Droplet] (PMID 38454048)
2. Microautophagy [Lysosome] and HSPA8 [Lipid Droplet] inhibits PLIN3 [Lipid Droplet] (PMID 38454048)
3. Microautophagy [Lysosome] and HSPA8 [Lipid Droplet] inhibits PLIN2 [Lipid Droplet] (PMID 38454048)
4. TAG [Lipid Droplet] + BSCL2 [Lipid Droplet] + FITM2 [Lipid Droplet] + PLIN3 [Lipid Droplet] => lipid droplet biogenesis [Lipid Droplet] (stimulated by HSD17B13 [Lipid Droplet]; PMID 38454048, 36349732)
5. PLIN2 [Lipid Droplet] inhibits ABHD5 [Lipid Droplet] (PMID 38454048)
6. ABHD5 [Lipid Droplet] activates PNPLA2 [Lipid Droplet] (PMID 38454048)
7. TAG [Lipid Droplet] => diacylglycerol [Lipid Droplet] + fatty acid [Hepatocyte] (catalysed by PNPLA2 [Lipid Droplet]; PMID 38454048)
8. fatty acid [Hepatocyte] => fatty acid [Hepatocyte Mitochondria] (transport; catalysed by PLIN1 [Lipid Droplet] and MFN2 [Hepatocyte Mitochondria]; PMID 38454048)
9. diacylglycerol [Lipid Droplet] => monoacylglycerol [Lipid Droplet] + fatty acid [Hepatocyte] (catalysed by LIPE [Lipid Droplet]; PMID 38454048)
10. monoacylglycerol [Lipid Droplet] => fatty acid [Hepatocyte] + glycerol-3-phosphate [Hepatocyte] + lipolysis [Lipid Droplet] (catalysed by MGLL [Lipid Droplet]; PMID 38454048)
11. LAMP2 [Lysosome] activates HSPA8 [Lipid Droplet] (PMID 38454048)
12. SPART [Lipid Droplet] may activate LC3A [Autophagosome] (PMID 38454048)
13. TAG [Lipid Droplet] => diacylglycerol [Autophagosome] + fatty acid [Hepatocyte] (catalysed by LIPA [Autophagosome] and Macroautophagy [Autophagosome] and LC3A [Autophagosome]; PMID 38454048)
14. diacylglycerol [Autophagosome] => monoacylglycerol [Autophagosome] + fatty acid [Hepatocyte] (PMID 38454048)
15. monoacylglycerol [Autophagosome] => glycerol-3-phosphate [Hepatocyte] + fatty acid [Hepatocyte] (PMID 38454048)
16. PLIN1 [Lipid Droplet] inhibits ABHD5 [Lipid Droplet] (PMID 38454048)
17. PNPLA3 [Lipid Droplet] inhibits ABHD5 [Lipid Droplet] (PMID 38454048)
18. PLIN5 [Lipid Droplet] inhibits PNPLA2 [Lipid Droplet] (PMID 38454048)
19. PLIN5 [Lipid Droplet] inhibits ABHD5 [Lipid Droplet] (PMID 38454048)
20. CIDE (PLIN1:CIDEC:CIDEB:CIDEA) {Family} [Lipid Droplet] activates LD Fusion [Lipid Droplet] (PMID 38454048)
21. LD Fusion [Lipid Droplet] activates lipid droplet biogenesis [Lipid Droplet] (PMID 38454048)
22. G0S2 [Lipid Droplet] inhibits PNPLA2 [Lipid Droplet] (PMID 38454048)
23. HILPDA [Lipid Droplet] inhibits PNPLA2 [Lipid Droplet] (PMID 38454048)
24. TAG [Hepatocyte] => TAG [TAG Deposition] (transport; tags:probabilistic; PMID 38454048)
25. TAG [TAG Deposition] => TAG [Lipid Droplet] (transport; PMID 38454048)
26. HSD17B13 [Hepatocyte] => HSD17B13 [Lipid Droplet] (transport; PMID 36349732)

Genes: PLIN1, CIDEC, CIDEB, CIDEA, BSCL2, FITM2, PLIN3, ABHD5, PNPLA2, PLIN5, G0S2, HILPDA, PNPLA3, LAMP2, HSPA8, PLIN2, LIPA, LIPE, MGLL, SPART, MFN2, HSD17B13

Small molecules and drugs: TAG, diacylglycerol, monoacylglycerol, fatty acid, glycerol-3-phosphate, LC3A

Outcomes and processes: lipid droplet biogenesis, Microautophagy, Macroautophagy, lipolysis, LD Fusion

Map: Lipid Droplets
Rostock disease maps (immune cells, liver, lysosome).